4-hydroxy-2-oxohexanoate hydro-lyase [(2Z,4Z)-2-hydroxyhexa-2,4-dienoate-forming]
KEGG reaction R09960

## Equation
4-Hydroxy-2-oxohexanoic acid <=> (2Z,4Z)-2-Hydroxyhexa-2,4-dienoate + H2O

## Compounds
- H2O (C00001, H2O)
- 4-Hydroxy-2-oxohexanoic acid (C06762, C6H10O4)
- (2Z,4Z)-2-Hydroxyhexa-2,4-dienoate (C20240, C6H8O3)

## Substrate-product pairs
- 4-Hydroxy-2-oxohexanoic acid / (2Z,4Z)-2-Hydroxyhexa-2,4-dienoate (RC02676)

## Enzymes
- 2-hydroxyhexa-2,4-dienoate hydratase (EC 4.2.1.132)

## Cross-references
- RHEA: 32538
